E3 ubiquitin ligase: MALT1 (MALT1 paracaspase)
Species: Homo sapiens
Database: UbiBrowser, known E3 ligase substrates
Description: E3 family: HECT

Substrates (1):
- IKBKG (inhibitor of nuclear factor kappa B kinase regulatory subunit gamma): The MALT1 oligomers bind to TRAF6, induce TRAF6 oligomerization, and activate the ligase activity of TRAF6 to polyubiquitinate NEMO; PMID 15125833
